CD80 signalling
Organism: Homo sapiens
Source: CellChatDB v2

Ligand -> receptor pairs (+ joins subunits):
- CD80 -> CD274 (cell-cell contact; PMID 17629517, 18585785)
- CD80 -> CD28 (cell-cell contact; PMID 23954143)
- CD80 -> CTLA4 (cell-cell contact; PMID 23954143)

Ligand-side genes: CD80 (T-lymphocyte activation antigen CD80)
Receptor genes: CD274 (Programmed cell death 1 ligand 1); CD28 (T-cell-specific surface glycoprotein CD28); CTLA4 (Cytotoxic T-lymphocyte protein 4)